PDXP (pyridoxal (pyridoxine, vitamin B6) phosphatase)
Signalling relations curated in SPIKE. Organism: Homo sapiens.

- Interacts with: CCDC90B (Y2H) [PMID 16169070]; PINX1 (IP) [PMID 17353931]; IKBKE (IP) [PMID 17353931]